Pathway figure: Lifecycle of cardiac Nav1.5 and potential phenotypic modifiers
Paper: Cardiac sodium channel mutations: why so many phenotypes?. Man Liu, et al. Nat Rev Cardiol. ;11(10):607-615. PMC4878851, F5
Possible Homo sapiens genes, matched automatically to the figure's text: CAV3, NEDD4, FOXO1, SCN5A, TBX5

Caption: The lifecycle of cardiac Nav1.5 and potential phenotypic modifiers. The lifecycle starts with SCN5A gene transcription in the nucleus, which can be regulated by transcription factors, such as FOXO1, NF-κB, and TBX5. The next steps are protein translation and assembly in the endoplasmic reticulum and Golgi apparatus. Appropriately folded Nav1.5 protein is trafficked to the cell membrane, whereas misfolded protein (as a result of mutations and splicing variants) can activate the PERK pathway of the unfolded protein response to downregulate the SCN5A mRNA level. microRNAs also regulate the SCN5A mRNA level. Channel trafficking can be modulated by PKA, PKC, and caveolae. After being expressed on the cell membrane, NaChIPs join the α and β subunits to form a macromolecular complex, which can be regulated by PKA, PKC, oxidative stress (ROS), and metabolic states (NADH and NAD+). Eventually, the channel will go through ubiquitin-mediated degradation, which can be regulated by NEDD4. Abbreviations: CAV3, caveolin-3; FOXO1, forkhead box protein O1; NaChIP, Na+-channel-interacting protein; NEDD4, E3 ubiquitin-protein ligase NEDD4; NF-κB, nuclear factor NF-κB; PERK, eukaryotic translation initiation factor 2α kinase 3; PKA, cAMP-dependent protein kinase (protein kinase A); PKC, protein kinase C; ROS, reactive oxygen species; TBX5, T-box transcription factor TBX5.
